glmM
Escherichia coli, iPTMnet

Note: the organism is that of the substrates

Substrates (phosphorylation sites) (1):
- glmM (phosphoglucosamine mutase): S102 (UniProt); PMID 10231382
